Heparin biosynthesis in Danio rerio (Zebrafish) (Brachydanio rerio)

Class: Glycan metabolism

Member: D-glucuronyl C5-epimerase B, gene glceb, UniProt F1QR43, EC 5.1.3.17
  [heparosan-N-sulfate](n) = [heparan-N-sulfate](n) [RHEA:20197] PMID:25568314, PMID:16156897
  Regulation: Inhibited by O-sulfated heparin, which is produced by a downstream step in the heparin biosynthesis pathway.
  Location: Golgi apparatus membrane; Single-pass type II membrane protein
  Evidence for the pathway: curator inference (PMID:16156897, PMID:25568314)
